This illustration represents the electron transport system as it generates ATP and utilizes oxygen
Hypoxia Defined as a Common Culprit/Initiation Factor in Mitochondrial-Mediated Proinflammatory Processes. George B. Stefano, et al. Med Sci Monit. 2015;21:1478-1484. PMC4451716, F2

This illustration represents the electron transport system as it generates ATP and utilizes oxygen. ATP synthesis and H+ movements regulate the mitochondrial membrane potential, which in turn modulates the rate of respiration. In the classical rendition of this pathway, we note the cytochrome oxidase (Complex IV) exerts important control of this process because nitric oxide enhances the Km for oxygen [,,]. In the hypoxia scenario, calcium sequestration in mitochondria will be compromised allowing it to, at first stimulate the Krebs Cycle as well as nitric oxide synthase (NOS) to produce NO, allowing for more efficient oxygen utilization. Simultaneously, these same end products may enhance ROS from the Coenzyme Q complex, which in turn will inhibit the electron transport system []. In this inhibitory phenomenon, we surmise peroxynitrite is involved as a ROS member, suggesting it originates as a “sink” for the constitutive NOS released NO. Nitrite presence (upper right) in cells is then metabolized to form NO, under hypoxic situations, acting as a reservoir to continue to allow for the oxidation of NADPH. Thus, nitric oxide, an old evolutionary messenger, is present in the mitochondria as a critical regulatory messenger.
